Target: hsa-miR-411-3p
Organism: Homo sapiens
Identifier: MIMAT0004813

Regulation collected from pathway and interaction resources:
1. HNF4A (Hepatocyte nuclear factor 4-alpha) induces transcription of hsa-miR-411-3p [TransmiR; PMID 23775631]